L-Xylono-1,4-lactone (cpd01918) in ModelSEED biochemistry

formula C5H8O5, charge 0, mass 148.0; SMILES O=C1O[C@@H](CO)[C@@H](O)[C@@H]1O; InChIKey CUOKHACJLGPRHD-NUNKFHFFSA-N

Synonyms: (3S,4S,5S)-3,4-dihydroxy-5-(hydroxymethyl)dihydrofuran-2(3H)-one

KEGG C02994; MetaCyc L-XYLONO-14-LACTONE; ChEBI 18118

Formed in:
- NADP + L-Xylose <=> NADPH + H+ + L-Xylono-1,4-lactone (rxn02560, EC 1.1.1.113)
- NADP + C11476 <=> NADPH + H+ + L-Xylono-1,4-lactone (rxn20018, EC 1.1.1.113)
- NADP + L-xylopyranose <=> NADPH + H+ + L-Xylono-1,4-lactone (rxn46421, EC 1.1.1.113)
Consumed in:
- O2 + L-Xylono-1,4-lactone => H2O2 + H+ + dehydro-L-arabinono-1,4-lactone (rxn56514)